EC 2.8.2.15: steroid sulfotransferase (BRENDA) (part 2 of 3)

He, D.; Meloche, C.A.; Dumas, N.A.; Frost, A.R.; Falany, C.N. Different subcellular localization of sulfotransferase 2B1b in human placenta and prostate (2004), Biochem. J., 379, 533-540.
Organisms: Homo sapiens
Substrates and products: the SULT2B1 isoforms are highly selective for the sulfation of 3-hydroxysteroids
Localisation: cytoplasm (epithelial cells in prostate tissue, of LNCaP prostate cancer cells); nucleus (of placental syncytiotrophoblasts, term human placenta. Human prostate shows only cytosolic localization of SULT2b1 in the basal and luminal prostate epithelial cells. SULT2B1b is capable of translocating to nuclei in BeWo placental cells after stable transfection and differentiation)
Source tissue: lung (SULT2B1b); placenta (SULT2B1b); prostate (SULT2B1b); skin (SULT2B1b)
Names used: sulfotransferase 2B1b; SULT2B1b

He, D.; Frost, A.R.; Falany, C.N. Identification and immunohistochemical localization of sulfotransferase 2B1b (SULT2B1b) in human lung (2005), Biochim. Biophys. Acta, 1724, 119-126.
Organisms: Homo sapiens
Natural substrates and products: presence of SULT2b1b suggests a role in the regulation of local steroid hormone synthesis and metabolism
Substrates and products: sulfotransferase 2B1b is selective for the sulfation of 3beta-hydroxysteroids such as dehydroepiandrosterone, pregnenolone and cholesterol
Localisation: cytoplasm; cytosol (of ciliated columnar or cuboid epithelial cells in terminal bronchia, SULT2B1b)
Source tissue: lung; lung (SULT2B1b, ciliated columnar or cuboid epithelial cells in terminal bronchia, not in alveolar cells)
Names used: sulfotransferase 2B1b; SULT2B1b

Ohkimoto, K.; Liu, M.Y.; Suiko, M.; Sakakibara, Y.; Liu, M.C. Characterization of a zebrafish estrogen-sulfating cytosolic sulfotransferase: inhibitory effects and mechanism of action of phytoestrogens (2004), Chem. Biol. Interact., 147, 1-7.
Organisms: Danio rerio
Protein: sult1st2 (Q7ZUS4) (recombinant enzyme)
Substrates and products: 3'-phosphoadenylyl sulfate + L-triiodothyronine -> adenosine 3',5'-bisphosphate + ?; 3'-phosphoadenylylsulfate + 17beta-estradiol -> adenosine 3',5'-bisphosphate + estradiol-17beta 3-sulfate; 3'-phosphoadenylylsulfate + 3,3',5-triidothyronine -> adenosine 3',5'-bisphosphate + 3,3',5-triiodothyronine 4'-sulfate; 3'-phosphoadenylylsulfate + estrone -> adenosine 3',5'-bisphosphate + ?; 3'-phosphoadenylylsulfate + thyroxine -> adenosyl 3',5'-bisphosphate + O-[3,5-diiodo-4-(sulfooxy)phenyl]-3,5-diiodotyrosine
Inhibitors (-): daidzein (IC50: 0.008 mM, competitive); genistein (IC50: 0.0025 mM, competitive); quercetin (IC50: 0.0007 mM, competitive)
IC50: 0.0007 mM for quercetin (IC50: 0.0007 mM, competitive); 0.0025 mM for genistein (IC50: 0.0025 mM, competitive); 0.008 mM for daidzein (IC50: 0.008 mM, competitive)
KM: 0.0036 mM for 3,3',5-triiodothyronine; 0.0046 mM for thyroxine; 0.0125 mM for estrone; 0.013 mM for 17beta-estradiol
Specific activity: 0.0805 µmol/min/mg (reaction with estrone); 0.0916 µmol/min/mg (reaction with 17beta-estradiol)
Localisation: cytosol

Cui, D.; Booth-Genthe, C.L.; Carlini, E.; Carr, B.; Schrag, M.L. Heterotropic modulation of sulfotransferase 2A1 activity by celecoxib: product ratio switching of ethynylestradiol sulfation (2004), Drug Metab. Dispos., 32, 1260-1264.
Organisms: Homo sapiens
Protein: recombinant enzyme
Substrates and products: 3'-phosphoadenylylsulfate + 17alpha-ethynylestradiol -> adenosine 3',5'-bisphosphate + 17alpha-ethynylestradiol 3-sulfate (celecoxib switches sulfation from the 3-O-position to the 17beta-O-position)
Activators (+): celecoxib (heterotrophic modulator, switches sulfation from the 3-O-position to the 17beta-O-position and activates such that the total sulfated product exceed product formation by the native enzyme, 3fold to 4fold at 0.25 mM celecoxib)
Inhibitors (-): celecoxib (heterotrophic modulator, 3-O-sulfation is inhibited by celecoxib to the same extent, independent of the concentration of 17alpha-ethynylestradiol, switches sulfation from the 3-O-position to the 17beta-O-position)
KM: 0.191 mM for 17alpha-ethynylestradiol
Cloning: baculovirus expression-system, expression in Sf9 cells
Names used: sulfotransferase 2A1; SULT2A1

Sinclair, P.A.; Squires, E.J. Testicular sulfoconjugation of the 16-androstene steroids by hydroxysteroid sulfotransferase: its effect on the concentrations of 5alpha-androstenone in plasma and fat of the mature domestic boar (2005), J. Anim. Sci., 83, 358-365.
Organisms: Sus scrofa
Protein: yorkshire boar
Natural substrates and products: the enzyme is responsible for the sulfoconjugation of the 16-androstene steroids. Hydroxysteroid sulfotransferase may play a significant role in determining the levels of sulfated 16-androstene steroids present in plasma. Sulfoconjugation may serve to regulate the quantity of unconjugated 5alpha-androstenone present in the circulation and thus available for accumulation. Animals with a decreased ability to sulfoconjugate 5alpha-androstenone would have a subsequent increase in the levels of unconjugated 5alpha-androstenone in circulation, allowing for the accumulation of high levels in fat and thereby potentially leading to the development of boar taint
Source tissue: blood plasma; testicular vein
Names used: hydroxysteroid sulfotransferase

Chang, H.J.; Shi, R.; Rehse, P.; Lin, S.X. Identifying androsterone (ADT) as a cognate substrate for human dehydroepiandrosterone sulfotransferase (DHEA-ST) important for steroid homeostasis: structure of the enzyme-ADT complex (2004), J. Biol. Chem., 279, 2689-2696.
Organisms: Homo sapiens
Protein: recombinant enzyme
Natural substrates and products: 3'-phosphoadenylylsulfate + androsterone -> adenosine 3',5'-bisphosphate + 5alpha-androstane-17-one 3-sulfate (enzyme is an androsterone sulfotransferase as well as a dehydroepiandrosterone sulfotransferase, implying an important role in steroid homeostasis for the adrenals and liver); 3'-phosphoadenylylsulfate + dehydroepiandrosterone -> adenosine 3',5'-bisphosphate + androst-5-en-17-one 3-sulfate (enzyme is an androsterone sulfotransferase as well as a dehydroepiandrosterone sulfotransferase, implying an important role in steroid homeostasis for the adrenals and liver)
Substrates and products: 3'-phosphoadenylylsulfate + androsterone -> adenosine 3',5'-bisphosphate + 5alpha-androstane-17-one 3-sulfate; 3'-phosphoadenylylsulfate + dehydroepiandrosterone -> adenosine 3',5'-bisphosphate + androst-5-en-17-one 3-sulfate
Inhibitors (-): androsterone (stronger substrate inhibition than dehydroepiandrosterone adenosine); dehydroepiandrosterone
Ki: 0.0038 mM for androsterone (pH 7.5, 37°C); 0.0106 mM for dehydroepiandrosterone (pH 7.5, 37°C)
KM: 0.0021 mM for androsterone (pH 7.5, 37°C); 0.0031 mM for dehydroepiandrosterone (pH 7.5, 37°C)
kcat: 0.1 s-1 for dehydroepiandrosterone (pH 7.5, 37°C); 0.13 s-1 for androsterone (pH 7.5, 37°C)
Crystal structure: hanging drop vapor diffusion technique, structure of human dehydroepiandrosterone adenosine sulfotransferase in complex with androsterone has been solved at 2.7 A resolution
Names used: ADT sulfotransferase; dehydroepiandrosterone sulfotransferase; DHEA sulfotransferase; DHEA-ST

Higashi, Y.; Fuda, H.; Yanai, H.; Lee, Y.; Fukushige, T.; Kanzaki, T.; Strott, C.A. Expression of cholesterol sulfotransferase (SULT2B1b) in human skin and primary cultures of human epidermal keratinocytes (2004), J. Invest. Dermatol., 122, 1207-1213.
Organisms: Homo sapiens
Natural substrates and products: 3'-phosphoadenylylsulfate + cholesterol -> adenosine 3',5'-bisphosphate + cholesterol 3-sulfate (SULT2B1b, concentration-dependent induction by Ca2+)
Substrates and products: 3'-phosphoadenylylsulfate + cholesterol -> adenosine 3',5'-bisphosphate + cholesterol 3-sulfate (SULT2B1b)
Source tissue: keratinocyte (epidermal, primary cultures); skin (localization is confined to the granular layer of the epidermis)
Names used: cholesterol sulfotransferase; SULT2B1b

Harris, R.M.; Kirk, C.J.; Waring, R.H. Non-genomic effects of endocrine disrupters: inhibition of estrogen sulfotransferase by phenols and chlorinated phenols (2005), Mol. Cell. Endocrinol., 244, 72-74.
Organisms: Homo sapiens
Substrates and products: 3'-phosphoadenylylsulfate + estradiol -> adenosine 3',5'-bisphosphate + ?
Inhibitors (-): 2,3-dichlorophenol (IC50: 0.0007 mM, vs. 10 nM estradiol); 2,4-Dichlorophenol (IC50: 0.0007 mM, vs. 10 nM estradiol); 2,5-dichlorophenol (IC50: 0.0022 mM, vs. 10 nM estradiol); 2,6-dichlorophenol (IC50: 0.0016 mM, vs. 10 nM estradiol); 2-chlorophenol (IC50: 0.02 mM, vs. 10 nM estradiol); 2-phenylphenol (IC50: 0.0052 mM, vs. 10 nM estradiol); 3,4-dichlorophenol (IC50: 0.013 mM, vs. 10 nM estradiol); 3,5-dichlorophenol (IC50: 0.017 mM, vs. 10 nM estradiol); 3-chlorophenol (IC50: 0.13 mM, vs. 10 nM estradiol); 4-chloro-3-methylphenol (IC50: 0.024 mM, vs. 10 nM estradiol); 4-Chlorophenol (IC50: 0.11 mM, vs. 10 nM estradiol)
IC50: 0.0007 mM for 2,4-Dichlorophenol (IC50: 0.0007 mM, vs. 10 nM estradiol); 0.0007 mM for 2,3-dichlorophenol (IC50: 0.0007 mM, vs. 10 nM estradiol); 0.0016 mM for 2,6-dichlorophenol (IC50: 0.0016 mM, vs. 10 nM estradiol); 0.0022 mM for 2,5-dichlorophenol (IC50: 0.0022 mM, vs. 10 nM estradiol); 0.0052 mM for 2-phenylphenol (IC50: 0.0052 mM, vs. 10 nM estradiol); 0.013 mM for 3,4-dichlorophenol (IC50: 0.013 mM, vs. 10 nM estradiol); 0.017 mM for 3,5-dichlorophenol (IC50: 0.017 mM, vs. 10 nM estradiol); 0.02 mM for 2-chlorophenol (IC50: 0.02 mM, vs. 10 nM estradiol); 0.024 mM for 4-chloro-3-methylphenol (IC50: 0.024 mM, vs. 10 nM estradiol); 0.11 mM for 4-Chlorophenol (IC50: 0.11 mM, vs. 10 nM estradiol); 0.13 mM for 3-chlorophenol (IC50: 0.13 mM, vs. 10 nM estradiol)
Localisation: cytosol
Source tissue: liver
Names used: SULT 1E1

Marsolais, F.; Sebastia, C.H.; Rousseau, A.; Varin, L. Molecular and biochemical characterization of BNST4, an ethanol-inducible steroid sulfotransferase from Brassica napus, and regulation of BNST genes by chemical stress and during development (2004), Plant Sci., 166, 1359-1370.
Organisms: Brassica napus
Protein: BnaC02g35150D (Q6T261)
Natural substrates and products: BNST4 is an ethanol-inducible steroid sulfotransferase
Substrates and products: 3'-phosphoadenylylsulfate + 24-epicastasterone -> adenosine 3',5'-bisphosphate + 24-epicastasterone 3-sulfate; 3'-phosphoadenylylsulfate + 24-epiteasterone -> adenosine 3',5'-bisphosphate + 24-epiteasterone 3-sulfate; 3'-phosphoadenylylsulfate + androstenediol -> adenosine 3',5'-bisphosphate + 17beta-hydroxy-androst-5-en-3-sulfate; 3'-phosphoadenylylsulfate + dehydroepiandrosterone -> adenosine 3',5'-bisphosphate + ?; 3'-phosphoadenylylsulfate + pregnenolone -> adenosine 3',5'-bisphosphate + pregn-5-en-20-one 3-sulfate
KM: 0.003 mM for 24-epiteasterone (pH 7.5, 25°C, BNST4); 0.0049 mM for 24-epicathasterone (pH 7.5, 25°C, BNST4); 0.012 mM for androstenediol (pH 7.5, 25°C, BNST4); 0.014 mM for pregnenolone (pH 7.5, 25°C, BNST4); 0.02 mM for dehydroepiandrosterone (pH 7.5, 25°C, BNST4)
Source tissue: seedling
Cloning: expression in Escherichia coli
Names used: BNST4

Liu, Y.; Apak, T.I.; Lehmler, H.J.; Robertson, L.W.; Duffel, M.W. Hydroxylated polychlorinated biphenyls are substrates and inhibitors of human hydroxysteroid sulfotransferase SULT2A1 (2006), Chem. Res. Toxicol., 19, 1420-1425.
Organisms: Homo sapiens
Protein: SULT2A1
Natural substrates and products: 3'-phosphoadenylyl sulfate + dehydroepiandrosterone -> adenosine 3',5'-bisphosphate + dehydroepiandrosterone O-sulfate; hydroxylated polychlorinated biphenyls may compete with other xenobiotic substrates as well as endogenous substrates for SULT2A1
Substrates and products: 3'-phosphoadenylyl sulfate + 4'-hydroxy-2,3',4,5'-tetrachlorobiphenyl -> adenosine 3',5'-bisphosphate + 4'-hydroxy-2,3',4,5'-tetrachlorobiphenyl 4'-O-sulfate (i.e. 4'-OH PCB 68, substrate of SULT1A2); 3'-phosphoadenylyl sulfate + 4-hydroxy-2',3,5-trichlorobiphenyl -> adenosine 3',5'-bisphosphate + 2',3,5-trichlorobiphenyl-4-yl hydrogen sulfate (i.e. 4-OH PCB 34, substrate of SULT1A2); 3'-phosphoadenylyl sulfate + dehydroepiandrosterone -> adenosine 3',5'-bisphosphate + dehydroepiandrosterone 3-O-sulfate (i.e. DHEA, substrate of SULT1A2)
Inhibitors (-): 4'-hydroxy-2,5-dichlorobiphenyl (i.e. 4'-OH PCB 9, inhibition of SULT1A2); 4-hydroxy-2',3,5-trichlorobiphenyl (i.e. 4-OH PCB 34, substrate inhibition of SULT1A2); dehydroepiandrosterone (i.e. DHEA, substrate inhibition of SULT1A2)
Ki: 0.112 mM for dehydroepiandrosterone (pH 7.0, 37°C, recombinant SULT1A2); 0.253 mM for 4-hydroxy-2',3,5-trichlorobiphenyl (pH 7.0, 37°C, recombinant SULT1A2)
IC50: 0.0039 mM for 4'-hydroxy-2,5-dichlorobiphenyl (pH 7.0, 37°C, recombinant SULT1A2)
KM: for 4'-OH PCB 68, the limit of solubility makes the determination of kinetic constants difficult, the highest rate of sulfation is observed at the limit of solubility at about 0.05 mM; 0.025 mM for dehydroepiandrosterone (pH 7.0, 37°C, recombinant SULT1A2); 0.046 mM for 4-hydroxy-2',3,5-trichlorobiphenyl (pH 7.0, 37°C, recombinant SULT1A2)
Specific activity: 0.0175 µmol/min/mg (purified recombinant SULT1A2, substrate 4'-hydroxy-2,3',4,5'-tetrachlorobiphenyl); 0.027 µmol/min/mg (purified recombinant SULT1A2, substrate 4-hydroxy-2',3,5-trichlorobiphenyl)
pH optimum: 7 (assay at)
Temperature optimum: 37 °C (assay at)
Cloning: expression of SULT1A2 in Escherichia coli strain BL21 (DE3)
Names used: DHEA-ST; hydroxysteroid sulfotransferase; SULT2A1 belongs to the family of phenol sulfotransferases; ST2A3; SULT2A1

He, D.; Falany, C.N. Characterization of proline-serine-rich carboxyl terminus in human sulfotransferase 2B1b: immunogenicity, subcellular localization, kinetic properties, and phosphorylation (2006), Drug Metab. Dispos., 34, 1749-1755.
Organisms: Homo sapiens
Protein: two isozymes SULT2B1a and SULT2B1b
Natural substrates and products: 3'-phosphoadenylyl sulfate + dehydroepiandrosterone -> adenosine 3',5'-bisphosphate + dehydroepiandrosterone 3-O-sulfate; 3'-phosphoadenylylsulfate + dehydroepiandrosterone -> adenosine 3',5'-bisphosphate + dehydroepiandrosterone 3-sulfate
Metals and ions: Mg2+
KM: the proline- and serine-rich carboxyl end is an important site in the immunogenicity, nuclear translocation, kinetic activity, and thermostability of SULT2B1b; 0.0006 mM for dehydroepiandrosterone (truncated isoform SULT2B1b, in 50 mM Tris-HCl, pH 7.5, 10 mM MgCl2, at 37°C); 0.0038 mM for dehydroepiandrosterone (full-length isoform SULT2B1b, in 50 mM Tris-HCl, pH 7.5, 10 mM MgCl2, at 37°C)
Localisation: cytosol; cytosol (truncated mutant SULT2B1b lacking the proline- and serine-rich carboxyl end); microsome; nucleus; nucleus (full-length SULT2B1b, the proline- and serine-rich carboxyl end is an important site in the immunogenicity, nuclear translocation, kinetic activity, and thermostability of SULT2B1b)
Post-translational modification: phosphoprotein (the the proline- and serine-rich carboxyl end of SULT2B1 is phosphorylated at serine residues, e.g. by casein kinase or Cdc2 protein kinase in vitro); phosphoprotein (the full-length enzyme is phosphorylated by casein kinase or Cdc2 protein kinase in vitro)
Variants: construction of a SULT2B1b truncation mutant lacking the proline- and serine-rich carboxyl end of about 53 amino acids, removal of the PSC extension significantly decreases the thermostability of the expressed enzyme and the rate of dehydroepiandrosterone sulfation, truncated SULT2B1b is incapable of translocation to nuclei in transfected human BeWo choriocarcinoma cells
Subunits: isozyme SULT2B1b has an extension at the proline- and serine-rich carboxyl end of about 53 amino acids
pH optimum: 7.5 (assay at)
Temperature optimum: 37 °C (assay at)
Thermal stability: the proline- and serine-rich carboxyl end is an important site in the immunogenicity, nuclear translocation, kinetic activity, and thermostability of SULT2B1b; 42 °C (after 30 min, dehydroepiandrosterone sulfation activity with recombinant truncated SULT2B1b is decreased 3.5fold more than that of recombinant full-length SULT2B1b, after 45 min,the truncated SULT2B1b activity is completely eliminated, whereas full-length SULT2B1b still maintains about 70% of its original activity); 42-45 °C (truncated SULT2B1b is more sensitive to thermal inactivation than the full-length enzyme. After incubation at 42°C for 30 min, dehydroepiandrosterone sulfation activity with truncated SULT2B1b is decreased 3.5fold more than that of full-length enzyme. After 45 min of incubation at 42°C, truncated SULT2B1b activity is completely eliminated, whereas full-length SULT2B1b still maintains about 70% of its original activity)
Stability: removal of the extension at the proline- and serine-rich carboxyl end of about 53 amino acids significantly decreases the thermostability of the expressed enzyme as well as decreasing the rate of dehydroepiandrosterone sulfation
Cloning: expression of His-tagged full-length SULT2B1b and truncated SULT2B1b without the PSC extension in Escherichia coli strain DH5alpha and in human BeWo choriocarcinoma cells, translocation of the wild-type enzyme to nuclei, but not of the truncation mutant; full-length isoform SULT2B1b as well as truncated SULT2B1b without the PS proline- and serine-rich carboxyl extension are expressed in Escherichia coli XL1-Blue cells
Purification: Ni-NTA column chromatography and Protein A-Sepharose column chromatography; recombinant His-tagged full-length SULT2B1b as well as truncated SULT2B1b without the PSC extension from Escherichia coli strain DH5alpha by nickel affinity chromatography
Names used: sulfotransferase 2B1; sulfotransferase 2B1b; SULT2B1; SULT2B1b

Miyata, M.; Matsuda, Y.; Tsuchiya, H.; Kitada, H.; Akase, T.; Shimada, M.; Nagata, K.; Gonzalez, F.J.; Yamazoe, Y. Chenodeoxycholic acid-mediated activation of the farnesoid X receptor negatively regulates hydroxysteroid sulfotransferase (2006), Drug Metab. Pharmacokinet., 21, 315-323.
Organisms: Mus musculus
Protein: wild-type and farnesoid X receptor-null mice
Natural substrates and products: 3'-phosphoadenylyl sulfate + dehydroepiandrosterone -> adenosine 3',5'-bisphosphate + dehydroepiandrosterone 3-O-sulfate; the enzyme catalyzes bile acid sulfation and plays an essential role in protection against lithocholic acid-induced liver toxicity mediated by the farnesoid X receptor FXR, overview
Activators (+): lithocholic acid induces SULT2A in wild-type and farnesoid X receptor-null mice, chenodeoxycholic acid induces the enzyme only in farnesoid X receptor-null mice, not in wild-type mice, overview
Inhibitors (-): expression of SULT1A1 is reduced in Hep-G2 cells by farnesoid X receptor FXR agonists chenodeoxycholic acid and GW4064, chenodeoxycholic acid also decreases SULT2A expression in wild-type mice
Source tissue: liver (SULT2A levels in liver are 8fold higher in farnesoid X receptor-null micethan in wild-type mice)
Cloning: expression of His-tagged SULT2A in Escherichia coli
Purification: recombinant His-tagged SULT2A1 from Escherichia coli by nickel affinity chromatography, expression analysis
Names used: hydroxysteroid sulfotransferase; cf. EC 2.8.2.14, bile salt sulfotransferase 2, SULT2A2; SULT2A1

Seo, Y.K.; Chung, Y.T.; Kim, S.; Echchgadda, I.; Song, C.S.; Chatterjee, B. Xenobiotic- and vitamin D-responsive induction of the steroid/bile acid-sulfotransferase Sult2A1 in young and old mice: the role of a gene enhancer in the liver chromatin (2007), Gene, 386, 218-223.
Organisms: Mus musculus
Natural substrates and products: Sult2A1 converts bile acids, steroids and a number of drugs to the corresponding sulfated metabolites, which are readily eliminated from the body due to increased water solubility, deviant expression of steroid- and xenobiotic-metabolizing enzymes due to metabolic stress causes severe health problems including accelerated aging, and increased expression of these enzymes is associated with extended longevity, overview, xenobiotic-activated nuclear receptors pregnane X receptor PXR, constitutive androstane receptor CAR, and the vitamin D3-activated nuclear receptor VDR regulating steroid and xenobiotic metabolism by inducing the phase I cytochrome P450 monooxygenases, phase II conjugating transferases, and the phase III transporters, are involved in enzyme regulation, overview
Activators (+): induction of SULT2A1 expression by xenobiotic-activated nuclear receptors pregnane X receptor PXR, constitutive androstane receptor CAR, and the vitamin D3-activated nuclear receptor VDR, aging has no effect on the activity of an IR0 enhancer in the Sult2A1 chromatin to recruit VDR, RXR-alpha, and PXR in mice injected with D3 or PCN
Localisation: nucleus
Source tissue: liver (of 4-month- and 20-month-old mice, SULT2A1 expression analysis, overview)
Cloning: expression analysis of SULT2A1, induction of SULT2A1 expression by xenobiotic-activated nuclear receptors pregnane X receptor PXR, constitutive androstane receptor CAR, and the vitamin D3-activated nuclear receptor VDR, aging has no effect on the activity of an IR0 enhancer in the Sult2A1 chromatin to recruit VDR, RXR-alpha, and PXR in mice injected with D3 or PCN
Names used: steroid/bile acid-sulfotransferase; SULT2A1

Chen, X.; Maiti, S.; Zhang, J.; Chen, G. Nuclear receptor interactions in methotrexate induction of human dehydroepiandrosterone sulfotransferase (hSULT2A1) (2006), J. Biochem. Mol. Toxicol., 20, 309-317.
Organisms: Homo sapiens
Natural substrates and products: 3'-phosphoadenylyl sulfate + dehydroepiandrosterone -> adenosine 3',5'-bisphosphate + dehydroepiandrosterone 3-O-sulfate; SULT2A1 plays a very important role in sulfating endogenous hydroxysteroids and exogenousxenobiotics
Activators (+): methotrexate induces SULT2A1 expression via nuclear receptor interactions, molecular mechanism, overview, the constitutive active receptor, CAR, mediates the methotrexate induction of SULT2A1 in both Caco-2 and Hep G2 cells, vitamin D receptor, VDR, also upregulates SULT2A1 gene expression, CAR inhibits VDR-mediated vitaminD3 induction of SULT2A1 but notmethotrexate induction of SULT2A1, overview
Inhibitors (-): human pregnane X receptor, PXR, downregulates SULT2A1 gene expression, overview, CAR inhibites VDR-mediated vitamin D3 induction of SULT2A1 but notmethotrexate induction of SULT2A1
Cloning: SULT2A1, determination of the promoter sequence, SULT2A1-reporter gene expression in Hep-G2 cells and expression analysis, the constitutive active receptor, CAR, mediates the methotrexate induction of SULT2A1 in both Caco-2 andHep G2 cells, vitamin D receptor, VDR, also upregulates SULT2A1 gene expression, while human pregnane X receptor, PXR, downregulates it
Names used: dehydroepiandrosterone sulfotransferase; SULT2A1

Fuda, H.; Javitt, N.B.; Mitamura, K.; Ikegawa, S.; Strott, C.A. Oxysterols are substrates for cholesterol sulfotransferase (2007), J. Lipid Res., 48, 1343-1352.
Organisms: Homo sapiens
Substrates and products: 3'-phosphoadenylyl sulfate + 5alpha,6alpha-epoxycholesterol -> adenosine 3',5'-bisphosphate + 5alpha,6alpha-epoxycholesteryl sulfate; 3'-phosphoadenylyl sulfate + 5beta,6beta-epoxycholesterol -> adenosine 3',5'-bisphosphate + 5beta,6beta-epoxycholesteryl sulfate; 3'-phosphoadenylyl sulfate + 7-oxo-cholesterol -> adenosine 3',5'-bisphosphate + 7-oxo-cholesteryl sulfate; 3'-phosphoadenylyl sulfate + 7alpha-hydroxycholesterol -> adenosine 3',5'-bisphosphate + 7alpha-hydroxycholesteryl sulfate; 3'-phosphoadenylyl sulfate + 7beta-hydroxycholesterol -> adenosine 3',5'-bisphosphate + 7beta-hydroxycholesteryl sulfate; 3'-phosphoadenylyl sulfate + cholesterol -> adenosine 3',5'-bisphosphate + cholesteryl sulfate; SULT2B1b sulfates oxosterols, overview
Source tissue: MCF-7 cell
Cloning: expression of SULT2B1b eliminates the cytotoxic effect of 7-oxo-cholesterol on 293T cells, which are normally devoid of SULT2B1b
Names used: cholesterol sulfotransferase; cf. EC 2.8.2.2; steroid/sterol sulfotransferase; SULT2B1b

Sinclair, P.A.; Gilmore, W.J.; Lin, Z.; Lou, Y.; Squires, E.J. Molecular cloning and regulation of porcine SULT2A1: relationship between SULT2A1 expression and sulfoconjugation of androstenone (2006), J. Mol. Endocrinol., 36, 301-311.
Organisms: Sus scrofa
Protein: SULT2A1 (Q3S3F7) (SULT2A1; mature Yorkshire boars, SULT2A1)
Natural substrates and products: 3'-phosphoadenylyl sulfate + dehydroepiandrosterone -> adenosine 3',5'-bisphosphate + dehydroepiandrosterone 3-O-sulfate; SULT2A1 is a key enzyme in the testicular and hepatic metabolism of 5alpha-androstenone, which is a major component of the off-odor and off-flavor in pork known as boar taint, role of testicular and hepatic SULT2A1 activity on plasma 5alpha-androstenone sulfate levels, the accumulation of 5alpha-androstenone in adipose tissue, regulatory control of SULT2A1, SULT2A1 activity is negatively correlated with 5alpha-androstenone concentrations in fat, identification of nuclear receptors involved in regulating SULT2A1, overview
Inhibitors (-): SULT2A1 activity is negatively correlated with 5alpha-androstenone concentrations in fat, overview
Localisation: cytosol
Source tissue: adipose tissue (SULT2A1); liver (SULT2A1); testis (SULT2A1)
pH optimum: 7.4 (assay at)
Temperature optimum: 37 °C (assay at)
Cloning: SULT2A1, DNA and amino acid sequence determination and analysis, relationship between SULT2A1 expression and sulfoconjugation of androstenone, quantitative expression analysis, overview, identification of nuclear receptors involved in regulating SULT2A1
Names used: hydroxysteroid sulfotransferase; SULT2A1

Song, C.S.; Echchgadda, I.; Seo, Y.; Oh, T.; Kim, S.; Kim, S.; Cho, S.; Shi, L.; Chatterjee, B. An essential role of the CAAT/enhancer binding protein-alpha in the vitamin D-induced expression of the human steroid/bile acid-sulfotransferase (SULT2A1) (2006), Mol. Endocrinol., 20, 1286.
Organisms: Homo sapiens
Natural substrates and products: SULT2A1 is a liver- and intestine-specific sulfo-conjugating enzyme that converts the alcoholic OH of neutral steroids, bile acids, and drugs to water-soluble sulfated metabolites, regulation, overview
Activators (+): enzyme induction by 1alpha,25-dihydroxyvitamin D3 via the vitamin D responsive element C/ERB-alpha, but not C/ERB-beta, coactivators p300, steroid receptor coactivator 1 and 2, SRC-1 and SRC-2, but not SRC-3, are also required, overview
Source tissue: Hep-G2 cell; intestine; liver
Cloning: enzyme expression induction by 1alpha,25-dihydroxyvitamin D3 via the vitamin D responsive element C/ERB-alpha, but not C/ERB-beta, coactivators p300, steroid receptor coactivator 1 and 2, SRC-1 and SRC-2, but not SRC-3, are also required, regulation of transcription and translation, overview, co-expression of SULT2A1 with C/ERB-alpha and 1alpha,25-dihydroxyvitamin D3 in murine NIH3T3 cells
Names used: steroid/bile acid-sulfotransferase; SULT2A1

Echchgadda, I.; Song, C.S.; Oh, T.; Ahmed, M.; De La Cruz, I.J.; Chatterjee, B. The xenobiotic-sensing nuclear receptors pregnane X receptor, constitutive androstane receptor, and orphan nuclear receptor hepatocyte nuclear factor 4alpha in the regulation of human steroid-/bile acid-sulfotransferase (2007), Mol. Endocrinol., 21, 2099-2111.
Organisms: Homo sapiens
Natural substrates and products: the enzyme promotes phase II metabolism through its sulfonating action on certain endobiotics, including steroids and bile acids, and on diverse xenobiotics, including therapeutics drugs, regulation of enzyme expression involving HNF4alpha, overview
Activators (+): the enzyme promoter contains composite elements inducible by nuclear receptors pregnane X receptor and constitutive androstane receptor, synergizing effects by HNF4alpha binding at a site near the promoter, overview
Source tissue: Caco-2 cell; Hep-G2 cell
Variants: disruption of the DR4-type motif and the IR2-type motif prevents in vitro binding of nuclear receptors pregnane X receptor and constitutive androstane receptor to their specific binding sites, overview
Cloning: gene SULT2A1, expression and regulation analysis, the enzyme promoter contains composite elements inducible by nuclear receptors pregnane X receptor, PXR, and constitutive androstane receptor, CAR, synergizing effects by HNF4alpha binding at a site near the promoter, overview
Names used: steroid-/bile acid-sulfotransferase; SULT2A1

Nowell, S.; Falany, C.N. Pharmacogenetics of human cytosolic sulfotransferases (2006), Oncogene, 25, 1673-1678.
Organisms: Homo sapiens
Protein: SULT2A1
Natural substrates and products: 3'-phosphoadenylyl sulfate + dehydroepiandrosterone -> adenosine 3',5'-bisphosphate + dehydroepiandrosterone 3-O-sulfate (variant haplotypes in tissues possessing alterations in activity or stability may alter the plasma levels of dehydroepiandrosterone and dehydroepiandrosterone sulfate thereby altering the conversion of dehydroepiandrosterone in tissues, overview); SULT2A1 plays a very important role in formation of steroid sulfate esters, and sulfates both 3alpha- and 3beta-hydroxysteroids, estrogens, testosterone, and aliphatic hydroxyl-containing drugs and xenobiotics
Substrates and products: 3'-phosphoadenylyl sulfate + dehydroepiandrosterone -> adenosine 3',5'-bisphosphate + dehydroepiandrosterone 3-O-sulfate
Source tissue: adrenal gland (fetal, and adult adrenal reticular layer as well as adrenal cortex, SULT2A1); liver (SULT2A1); variant haplotypes in tissues possessing alterations in activity or stability may alter the plasma levels of dehydroepiandrosterone and dehydroepiandrosterone sulfate thereby altering the conversion of dehydroepiandrosterone in tissues, overview
Variants: A679G (naturally occuring polymorphisms of SULT2A1, genotyping, SULT2A1 variant allele frequencies in African-American populations, overview); G187C (naturally occuring polymorphisms of SULT2A1, genotyping, SULT2A1 variant allele frequencies in African-American populations, overview); G781A (naturally occuring polymorphisms of SULT2A1, genotyping, SULT2A1 variant allele frequencies in African-American populations, overview)
Cloning: expression and expression analysis of wild-type and mutant SULT2A1
Names used: dehydroepiandrosterone sulfotransferase; SULT2A1

Wang, M.; Ebmeier, C.C.; Olin, J.R.; Anderson, R.J. Sulfation of tibolone metabolites by human postmenopausal liver and small intestinal sulfotransferases (SULTs) (2006), Steroids, 71, 343-351.
Organisms: Homo sapiens
Protein: SULT2A1
Natural substrates and products: 3'-phosphoadenylyl sulfate + 3alpha-hydroxytibolone -> adenosine 3',5'-bisphosphate + 3alpha-hydroxytibolone 3-O-sulfate (sulfation inactivates the hydroxylated metabolite of tibolone, a synthetic steroid used for the treatment for climacteric symptoms and postmenopausal osteoporosis); 3'-phosphoadenylyl sulfate + 3beta-hydroxytibolone -> adenosine 3',5'-bisphosphate + 3beta-hydroxytibolone 3-O-sulfate (sulfation inactivates the hydroxylated metabolite of tibolone, a synthetic steroid used for the treatment for climacteric symptoms and postmenopausal osteoporosis); 3'-phosphoadenylyl sulfate + dehydroepiandrosterone -> adenosine 3',5'-bisphosphate + dehydroepiandrosterone 3-O-sulfate
Substrates and products: 3'-phosphoadenylyl sulfate + 3alpha-hydroxytibolone -> adenosine 3',5'-bisphosphate + 3alpha-hydroxytibolone 3-O-sulfate; 3'-phosphoadenylyl sulfate + 3beta-hydroxytibolone -> adenosine 3',5'-bisphosphate + 3beta-hydroxytibolone 3-O-sulfate
Metals and ions: Mg2+ (activates); NaCl (activates)
Inhibitors (-): DCNP
KM: kinetics; 0.00056 mM for 3beta-tibolone (pH 7.0, 37°C, recombinant SULT1A1); 0.00079 mM for 3alpha-tibolone (pH 6.0, 37°C, recombinant SULT1A1)
Source tissue: liver (postmenopausal, SULT2A1); small intestine (postmenopausal, SULT2A1)
pH optimum: 6-7 (assay at)
Temperature optimum: 37 °C (assay at)
Names used: SULT2A1

Chen, X.; Zhang, J.; Baker, S.M.; Chen, G. Human constitutive androstane receptor mediated methotrexate induction of human dehydroepiandrosterone sulfotransferase (hSULT2A1) (2007), Toxicology, 231, 224-233.
Organisms: Homo sapiens
Natural substrates and products: the nuclear receptors constitutive androstane receptor CAR and retinoid X receptor alpha RXRalpha are involved in regulation of SULT2A1 enzyme expression, regulation mechanism, overview
Cloning: cloning of 5'-flanking region of SULT2A1 and expression of a SULT2A1-reporter construct in Caco-2 cells, transcriptional regulation mechanism analysis, co-expression of human nuclear receptors constitutive androstane receptor CAR and retinoid X receptor alpha RXRalpha which are involved in the regulation, electrophoretic mobility shift assay for interaction study, overview
Names used: dehydroepiandrosterone sulfotransferase; SULT2A1